KIAA1191
Signalling relations curated in SPIKE. Organism: Homo sapiens.

Interacts with: NOL12 (Y2H) [PMID 17145710]